Relations of Homo sapiens PTH in Comparative Toxicogenomics Database, through Pathway Commons
Gene-to-gene relations here were derived automatically, often by joining two papers through a shared chemical. They need not mean that one gene acts on the other.

PTH catalyses a step that follows the step catalysed by AGT [PMID 15891005, 18331727]; ALPL [PMID 18500657, 27432882]; ATP2B1 [PMID 15891005, 16452157]; ATP2B4 [PMID 15891005, 16452157]; BDKRB2 [PMID 15363968, 15891005, 17571167]; CASR [PMID 15891005, 17041782, 21562303]; CAV3 [PMID 15891005, 21294223]; CCL11 [PMID 10984371, 15891005]; CCL13 [PMID 10984371, 15891005]; CCL2 [PMID 10984371, 15891005]; CCL5 [PMID 10984371, 15891005]; CCL7 [PMID 10984371, 15891005]; CHRNA7 [PMID 15891005, 21051662, 21715663]; CHRNB2 [PMID 15891005, 21715663]; CXCL10 [PMID 15891005, 25833952]; CXCL12 [PMID 10984371, 11872090, 15891005]; CXCL2 [PMID 15891005, 25833952]; CXCL5 [PMID 15891005, 25833952]; CXCL8 [PMID 10984371, 15891005]; CXCL9 [PMID 15891005, 25833952]; CXCR2 [PMID 15891005, 25833952]; CXCR3 [PMID 15891005, 25833952]; CYP2E1 [PMID 15891005, 19028543]; EDN1 [PMID 15891005, 19429182]; F2 [PMID 2125206, 15891005].
PTH catalyses a step that follows the step catalysed by F2RL1 [PMID 15891005, 17571167]; F2RL3 [PMID 15891005, 16702038]; FGF23 [PMID 11956156, 12851820, 14988389, 15613425, 15827108, 15838626 and 7 more]; HRH1 [PMID 2419744, 15891005, 32061592]; IFNG [PMID 15891005, 23747339]; IL1B [PMID 15891005, 23747339]; KL [PMID 17710231, 27432882]; KNG1 [PMID 15363968, 15891005]; P2RX7 [PMID 15891005]; PDGFB [PMID 15891005, 19576918]; PHEX [PMID 16011465, 27432882]; PRKD1 [PMID 15471852, 15891005]; RYR1 [PMID 15891005, 16372898, 18719443]; TNF [PMID 15891005, 23747339]; TRPA1 [PMID 15891005, 17314320, 17684094, 19507004]; TRPC1 [PMID 15891005, 24953315]; TRPC6 [PMID 11535132, 15891005, 21562303]; TRPV1 [PMID 11606325, 15891005, 17508023, 19602228]; TRPV2 [PMID 15891005]; TRPV4 [PMID 15891005, 18355916]; TRPV5 [PMID 15891005, 23747339]; TRPV6 [PMID 15891005, 19996302, 21146870, 30170189].
PTH changes the state of ALG2 [PMID 16094769, 18997320]; ALOX5 [PMID 7577949, 16094769]; ALPP [PMID 16094769, 16815919]; ANXA5 [PMID 11578147, 16076491, 16094769]; AOC1 [PMID 12072962, 16094769]; BGLAP [PMID 12898515, 15891005, 17293108]; BID [PMID 15891005, 16094769, 19284563, 22615136]; CALM1 [PMID 15381065, 15628869, 16094769]; CAMP [PMID 15891005, 15985530]; CAPN1 [PMID 16094769, 31398423]; CASR [PMID 16094769]; CD14 [PMID 15891005, 18495781]; CDK4 [PMID 15891005, 16322758]; CDK5R1 [PMID 16094769, 18242949]; CDKN1B [PMID 15891005, 16322758]; COMT [PMID 15891005, 27450565]; CP [PMID 16094769, 17242517]; CSF2 [PMID 15891005, 25773153]; CTNNB1 [PMID 15891005, 16051482]; CXCL8 [PMID 12753408, 15891005]; CYP1A1 [PMID 15891005, 22837390]; CYP24A1 [PMID 15647825, 15891005, 15919092, 15992766, 19244278, 20206692 and 2 more]; CYP7A1 [PMID 15891005, 19106115, 20371703]; F8 [PMID 11513607, 16094769]; GABBR1 [PMID 15627515, 16094769].
PTH changes the state of GABBR2 [PMID 15627515, 16094769]; GAST [PMID 9277405, 16094769]; GC [PMID 8370586, 15891005]; HNF4A [PMID 15891005, 19106115, 20371703]; IL1B [PMID 15891005, 16094769, 19186073, 21320518, 26091108]; IL2 [PMID 3093070, 8726661, 15891005, 16094769, 21320518]; IL6 [PMID 12753408, 15891005]; ITGAM [PMID 15891005, 18495781]; ITGB1BP2 [PMID 16094769, 23184943]; ITIH1 [PMID 16094769, 16768462]; ITIH2 [PMID 16094769, 16768462]; KLK3 [PMID 9231780, 15891005]; MARCO [PMID 16094769, 18836211]; MED1 [PMID 15891005, 15919092]; MGP [PMID 16094769, 18369157]; MMP2 [PMID 16094769, 22314268]; MMP9 [PMID 16094769, 22314268]; MZF1 [PMID 15891005, 18495781]; NCOA1 [PMID 15489543, 15578590, 15647825, 15891005, 20371703, 21917910 and 2 more]; NCOA2 [PMID 15578590, 15891005, 19106115, 20371703, 25279795]; NCOA3 [PMID 15578590, 15891005, 15919092]; NCOR1 [PMID 15891005, 19106115, 20371703, 22466564]; NCOR2 [PMID 15891005, 19106115, 20371703, 21917910, 22466564]; OCLN [PMID 11054866, 16094769]; PCDH19 [PMID 16094769, 18469813].
PTH changes the state of PPARGC1A [PMID 15891005, 15908514, 19106115, 20371703]; PRL [PMID 6197504, 16094769]; PRLR [PMID 6197504, 16094769]; PTK2 [PMID 10640419, 11054866, 15891005, 16094769, 21933904, 29803841]; RUNX2 [PMID 15891005, 17293108]; RXRA [PMID 15578590, 15647825, 15891005, 15919092, 15992766, 16204233 and 6 more]; RYR1 [PMID 15381065, 15628869, 16094769]; S100A13 [PMID 16094769, 16766622]; S100A2 [PMID 16094769, 17239974]; S100A8 [PMID 16094769, 17050004]; S100A9 [PMID 16094769, 17050004]; SLC30A10 [PMID 15891005, 27107558]; SOD1 [PMID 16094769]; SUGT1 [PMID 16094769, 23184943]; TJP1 [PMID 11054866, 16094769]; TNF [PMID 15891005, 19186073, 20089671]; TNFAIP6 [PMID 16094769, 16768462]; TNNC1 [PMID 16094769, 18212018]; TNPO1 [PMID 10843682, 15891005]; TRPV6 [PMID 15891005, 17293108]; TXNIP [PMID 10843682, 15891005]; UMOD [PMID 16094769, 35263610]; VDR [PMID 7530193, 9525346, 10470102, 10799658, 10875257, 10927029 and 49 more]; WNT5A [PMID 16094769, 24658506].
PTH controls consumption of Ca ++ [PMID 15891005].
PTH controls expression of COL10A1 [PMID 27608943]; COL2A1 [PMID 27608943].
PTH controls production of Ca ++ [PMID 16094769]; calcitriol [PMID 15891005].
PTH has its state changed by CD247 [PMID 16221703, 16316325, 21350317, 24792400]; CD28 [PMID 16221703, 16316325, 21350317, 24792400]; CD3D [PMID 16221703, 16316325, 21350317, 24792400]; CD3E [PMID 16221703, 16316325, 21350317, 24792400]; CD3G [PMID 16221703, 16316325, 21350317, 24792400]; CYP27B1 [PMID 16221703, 16316325, 16494812, 21350317, 21542014, 26704532]; FGF23 [PMID 15264182, 15917335, 16020653, 16221703, 16316325, 21350317]; GC [PMID 6894152, 16221703, 16316325, 21350317]; TF [PMID 10978387].
PTH is affected by 17beta-estradiol [PMID 17998272, 23373633]; 2-(2-amino-3-methoxyphenyl)chromen-4-one [PMID 27432882]; 24,25-Dihydroxyvitamin D [PMID 6760236]; 8-Br-cAMP [PMID 22079614]; Aluminum [PMID 10978387]; Arsenic [PMID 25304211]; CGP 52608 [PMID 28238834]; Ca ++ [PMID 80633, 6330156]; Lithium [PMID 581022, 7212107, 8840263, 10423626]; Maxacalcitol [PMID 8840326, 10027919, 11576942, 16189633]; N-[2-(4-bromocinnamylamino)ethyl]isoquinoline-5-sulfonamide [PMID 27432882]; Terfenadine [PMID 15872215]; Vitamin D metabolite [PMID 16608887, 21556746, 22118402]; benzo[a]pyrene [PMID 27901495]; calciol [PMID 80633, 8711172, 21179201]; calcitriol [PMID 80633, 1453499, 1752077, 2051637, 3626302, 6760236 and 20 more]; calcium carbonate [PMID 1752077, 2027271, 3826069, 7891547, 8481062, 16006300]; cinacalcet [PMID 17060004, 18256372, 22118402]; lithium carbonate [PMID 3083797, 18234408]; nickel atom [PMID 14575637]; paricalcitol [PMID 12631365, 15898824]; phenytoin [PMID 20683115]; phosphate [PMID 12399635, 18256372]; raloxifene hydrochloride [PMID 17823083]; trichostatin A [PMID 14575637].
PTH is affected by vanadyl sulfate [PMID 16330358].
PTH is in a complex with RORA.